Regulon: HrcA regulon
Species: Eubacterium eligens ATCC 27750
Database: RegPrecise 3
Biological process: Heat shock response
Effector: Heat shock
Regulator family: HrcA
Regulator locus tag: EUBELI_01362
Regulog: HrcA - Clostridia-3
Regulator type: Transcription factor
Regulation mode: repressor
Size: 9 genes in 5 operons
Method: comparative genomics reconstruction; positions are relative to the first gene's start codon

Regulated operons:
- clpB. Site: TTAGCACTCACCTCTTGACAGTGCTAA at -115 (score 7.2). Genes: clpB (EUBELI_01260): ATP-dependent Clp protease ATP-binding subunit ClpB.
- hrcA-grpE-dnaK-dnaJ. Site: TTAGCACTCCAATCTGATGAGTGCTAA at -16 (score 7.2). Genes: hrcA (EUBELI_01362): heat-inducible transcription repressor HrcA; grpE (EUBELI_01361): Heat shock protein GrpE; dnaK (EUBELI_01360): Chaperone protein DnaK; dnaJ (EUBELI_01359): Chaperone protein DnaJ.
- groES-groEL. Site: TTAGCACTCGAAAAGAATGAGTGCTAA at -16 (score 7.2). Genes: groES (EUBELI_00519): Heat shock protein 60 family co-chaperone GroES; groEL (EUBELI_00520): Heat shock protein 60 family chaperone GroEL.
- htpG. Site: TTAGCACTCTTATTTAAGGAGTGCTAA at -105 (score 7.3). Genes: htpG (EUBELI_01321): Heat shock chaperone protein 90.
- hsp20. Site: TTAGCACTCACCCCTTGACAGTGCTAA at -178 (score 7.1). Genes: hsp20 (EUBELI_20272): Heat shock protein Hsp20.
